OptFlux repository model Arabidopsis_core_model: trehalose synthesis
Organism: Arabidopsis thaliana
2 reactions and 13 genes.

1. UDPG:G6P glucosyltransferase, EC 2.4.1.15
   Glucose 6-phosphate + UDP-Glucose → Uridine diphosphate + Trehalose 6-phosphate  (cytosol)
   Genes: TPS10 or TPS11 or TPS1 or TPS2 or TPS3 or TPS7

2. Tre phosphatase, EC 3.1.3.12
   H2O, water + Trehalose 6-phosphate → Orthophosphate + Trehalose  (cytosol)
   Genes: TPPC or TPPD or TPPE or TPPF or TPPG or TPPH or TPPJ